EC 3.1.8.1: aryldialkylphosphatase (BRENDA) (part 19 of 28)
Reaction: An aryl dialkyl phosphate + H2O = dialkyl phosphate + an aryl alcohol

Variants (continued):
- F46L/C258A/W263M/I280T (site-directed mutagenesis, mutant alphasA6, the mutant shows altered substrate specificity compared to the wild-type enzyme); Saccharolobus solfataricus [Jacquet 2017]
- G11A (site-directed mutagenesis, the mutant enzyme shows slightly altered kinetics compared to the wild-type enzyme); Homo sapiens [Yeung 2004]
- G11A (slightly enhanced activity with phenyl acetate and paraoxon); Homo sapiens [Yeung 2004]
- G11C (site-directed mutagenesis, the mutant enzyme shows slightly altered kinetics compared to the wild-type enzyme); Homo sapiens [Yeung 2004]
- G11C (slightly enhanced activity with phenyl acetate and paraoxon); Homo sapiens [Yeung 2004]
- G11S (site-directed mutagenesis, the mutant enzyme shows slightly altered kinetics compared to the wild-type enzyme); Homo sapiens [Yeung 2004]
- G11S (slightly enhanced activity with phenyl acetate and paraoxon); Homo sapiens [Yeung 2004]
- G137D (the naturally occurring mutation (Gly137Asp) in alpha-esterase 7 (LcalphaE7) results in acquisition of organophosphate hydrolase activity and confers resistance to organophosphate insecticides. The Gly137Asp mutation does not significantly alter the geometry of the LcalphaE7 catalytic triad or oxyanion hole, organophosphorous substrate binding structure compared to wild-type, overview. The pH-dependence of the rate-determining dephosphorylation step of the reaction by mutant G137D is not altered compared to the wild-type enzyme); Lucilia cuprina [Mabbitt 2016]
- G60A (the mutant shows increased catalytic efficiency with sarin and soman compared to the wild type enzyme); Homo sapiens [Tsai 2010]
- G60V/A80V/I106V/F132D/K185R/D208G/H257W/I274N/F306V/R319S (the mutant displays a 77fold improvement in the specific activity against malathion, and exhibits only about 10% of the specific activity against VX compared to the wild type enzyme); Flavobacterium sp. [Schofield 2010]
- G60V/A80V/I106V/F132D/K185R/D208G/H257W/I274N/R319S (the mutant shows increased specific activity with demethon-S methyl and malathion compared to the wild type enzyme); Flavobacterium sp. [Schofield 2010]
- G74C/A78C (site-directed mutagenesis, Gly74 and Ala78 are located on the gamma turn and beta-turn, respectively, which link gamma turn and beta-turn adjacent together, thermostability of the mutant enzyme is decreased compared to the wild-type, due to increased flexibility); Brevundimonas diminuta [Farnoosh 2016]
- H114N (catalytically inactive); Homo sapiens [Doorn 1999]
- H115A (activity with paraoxon is 167% of wild-type activity, activity with 7-diethylphosphoro-3-cyanocoumarin is 119% of wild-type activity); Homo sapiens [Khersonsky 2006]
- H115Q (activity with paraoxon is 32% of wild-type activity, activity with 7-diethylphosphoro-3-cyanocoumarin is 25% of wild-type activity); Homo sapiens [Khersonsky 2006]
- H115W (activity with paraoxon is 195% of wild-type activity, activity with 7-diethylphosphoro-3-cyanocoumarin is 234% of wild-type activity); Homo sapiens [Khersonsky 2006]
- H115W (as the wild-type, preference for the three RP isomers of the O-alkyl methylphosphonyl-3-cyano-7-hydroxy-4-methylcoumarin analogs, regardless of the size of the alkyl group); synthetic construct [Ashani 2010]
- H115W (no enzymic activity with phenyl acetate, increased activity with paraoxon); Homo sapiens [Yeung 2004]
- H115W (no hydrolysis of phenyl acetate, but hydrolysis of paraoxon. Phenyl acetate can act as an inhibitor); Homo sapiens [Yeung 2005]
- H115W (significant increase in the rate of catalysis, no effect on the affinity of the substrate); Homo sapiens [Bajaj 2014]
- H115W (site-directed mutagenesis, the mutant enzyme shows reduced activity and altered kinetics compared to the wild-type enzyme); Homo sapiens [Yeung 2004]
- H115W (the mutant shows a 2fold increase in PON1 activity compared to the wild type enzyme); Homo sapiens [Hu 2009]
- H115W/N133S (no enzymic activity with phenyl acetate, slightly decreased activity with paraoxon); Homo sapiens [Yeung 2004]
- H115W/N133S (no hydrolysis of phenyl acetate, but hydrolysis of paraoxon); Homo sapiens [Yeung 2005]
- H115W/N133S (site-directed mutagenesis, the mutant enzyme shows reduced activity and altered kinetics compared to the wild-type enzyme); Homo sapiens [Yeung 2004]
- H115W/R192A (site-directed mutagenesis, the mutant shows altered substrate specificity and activity compared to the wild-type, overview); Homo sapiens [Aggarwal 2016]
- H115W/R192D (site-directed mutagenesis, the mutant shows altered substrate specificity and activity compared to the wild-type, overview); Homo sapiens [Aggarwal 2016]
- H115W/R192E (site-directed mutagenesis, the mutant shows altered substrate specificity and activity compared to the wild-type, overview); Homo sapiens [Aggarwal 2016]
- H115W/R192F (site-directed mutagenesis, the mutant shows altered substrate specificity and activity compared to the wild-type, overview); Homo sapiens [Aggarwal 2016]
- H115W/R192G (site-directed mutagenesis, the mutant shows altered substrate specificity and activity compared to the wild-type, overview); Homo sapiens [Aggarwal 2016]
- H115W/R192H (site-directed mutagenesis, the mutant shows altered substrate specificity and activity compared to the wild-type, overview); Homo sapiens [Aggarwal 2016]
- H115W/R192I (site-directed mutagenesis, the mutant shows altered substrate specificity and activity compared to the wild-type, overview); Homo sapiens [Aggarwal 2016]
- H115W/R192K (further increases in the paraoxon hydrolyzing activity of the enzyme); Homo sapiens [Bajaj 2014]
- H115W/R192K (site-directed mutagenesis); Homo sapiens [Bajaj 2015]
- H115W/R192K (site-directed mutagenesis, the mutant shows altered substrate specificity and activity compared to the wild-type, overview); Homo sapiens [Aggarwal 2016]
- H115W/R192K (site-directed mutagenesis, the mutant shows altered substrate specificity compared to wild-type); Homo sapiens [Tripathy 2017]
- H115W/R192K (the mutant enzyme exhibits considerably increased organophosphate-hydrolyzing activity compared to the wild type enzyme); Homo sapiens [Tripathy 2017]
- H115W/R192K/A137T (site-directed mutagenesis, the mutant shows altered substrate specificity compared to wild-type); Homo sapiens [Tripathy 2017]
- H115W/R192K/A137T/D94H/S211T (site-directed mutagenesis, the mutant shows altered substrate specificity compared to wild-type); Homo sapiens [Tripathy 2017]
- H115W/R192K/A137T/L130F (site-directed mutagenesis, the mutant shows altered substrate specificity compared to wild-type); Homo sapiens [Tripathy 2017]
- H115W/R192K/A137T/M127I/D263H (site-directed mutagenesis, the mutant shows altered substrate specificity compared to wild-type); Homo sapiens [Tripathy 2017]
- H115W/R192K/A137T/S81R/P165A (site-directed mutagenesis, the mutant shows altered substrate specificity compared to wild-type); Homo sapiens [Tripathy 2017]
- H115W/R192L (site-directed mutagenesis, the mutant shows altered substrate specificity and activity compared to the wild-type, overview); Homo sapiens [Aggarwal 2016]
- H115W/R192M (site-directed mutagenesis, the mutant shows altered substrate specificity and activity compared to the wild-type, overview); Homo sapiens [Aggarwal 2016]
- H115W/R192N (site-directed mutagenesis, the mutant shows altered substrate specificity and activity compared to the wild-type, overview); Homo sapiens [Aggarwal 2016]
- H115W/R192P (site-directed mutagenesis, the mutant shows altered substrate specificity and activity compared to the wild-type, overview); Homo sapiens [Aggarwal 2016]
- H115W/R192Q (mutation R192Q eleiminates the effect of mutation H115W); Homo sapiens [Bajaj 2014]
- H115W/R192Q (site-directed mutagenesis, the mutant shows altered substrate specificity and activity compared to the wild-type, overview); Homo sapiens [Aggarwal 2016]
- H115W/R192R (site-directed mutagenesis, the mutant shows altered substrate specificity and activity compared to the wild-type, overview); Homo sapiens [Aggarwal 2016]
- H115W/R192S (site-directed mutagenesis, the mutant shows altered substrate specificity and activity compared to the wild-type, overview); Homo sapiens [Aggarwal 2016]
- H115W/R192T (site-directed mutagenesis, the mutant shows altered substrate specificity and activity compared to the wild-type, overview); Homo sapiens [Aggarwal 2016]
- H115W/R192V (site-directed mutagenesis, the mutant shows altered substrate specificity and activity compared to the wild-type, overview); Homo sapiens [Aggarwal 2016]
- H115W/R192W (site-directed mutagenesis, the mutant shows altered substrate specificity and activity compared to the wild-type, overview); Homo sapiens [Aggarwal 2016]
- H115W/R192Y (site-directed mutagenesis, the mutant shows altered substrate specificity and activity compared to the wild-type, overview); Homo sapiens [Aggarwal 2016]
- H115W/T332S (site-directed mutagenesis, the mutant shows highly increased activity with diethyl-paraoxon compared to wild-type); Oryctolagus cuniculus [Le 2015]
- H115W/T332S/V346A (site-directed mutagenesis, the mutant shows increased activity with diethyl-paraoxon compared to wild-type); Oryctolagus cuniculus [Le 2015]
- H115W/V346A (site-directed mutagenesis, the mutant shows increased activity with diethyl-paraoxon compared to wild-type); Oryctolagus cuniculus [Le 2015]
- H123A (KM remains unaffected, whereas kcat decreases 2.5fold. Alters the bacterial expression yield of Co2+-PTE and Ki for Zn(OH)2 inhibition); Brevundimonas diminuta [Carletti 2009]
- H123I (KM remains unaffected, whereas kcat decreases 10fold. Alters the bacterial expression yield of Co2+-PTE and Ki for Zn(OH)2 inhibition); Brevundimonas diminuta [Carletti 2009]
- H123N (KM remains unaffected, whereas kcat decreases 80fold. Alters the bacterial expression yield of Co2+-PTE and Ki for Zn(OH)2 inhibition); Brevundimonas diminuta [Carletti 2009]
- H133N (catalytically inactive); Homo sapiens [Doorn 1999]
- H134Q (activity with paraoxon is 602% of wild-type activity, activity with 7-diethylphosphoro-3-cyanocoumarin is 38% of wild-type activity); Homo sapiens [Khersonsky 2006]
- H134W (no enzymic activity); Homo sapiens [Yeung 2004]
- H134W (site-directed mutagenesis, inactive mutant); Homo sapiens [Yeung 2004]
- H134Y (no enzymic activity); Homo sapiens [Yeung 2004]
- H134Y (site-directed mutagenesis, inactive mutant); Homo sapiens [Yeung 2004]
- H184Q (activity with paraoxon is 8.9% of wild-type activity, activity with 7-diethylphosphoro-3-cyanocoumarin is 7.9% of wild-type activity); Homo sapiens [Khersonsky 2006]
- H184T (activity with paraoxon is 9.3% of wild-type activity, activity with 7-diethylphosphoro-3-cyanocoumarin is 2.7% of wild-type activity); Homo sapiens [Khersonsky 2006]
- H254A (site-directed mutagenesis, structure and kinetics of the mutant enzyme with different bound metal ions compared to the wild-type enzyme, overview); Brevundimonas diminuta [Aubert 2004]
- H254N (site-directed mutagenesis, structure and kinetics of the mutant enzyme with different bound metal ions compared to the wild-type enzyme, overview); Brevundimonas diminuta [Aubert 2004]
- H254Q/H257F (site-directed mutagenesis, the mutant exhibits a 100fold improvement for the hydrolysis of O-ethyl-S-(2-diisopropylaminoethyl)methylphosphonothiolate, i.e. VX, relative to the wild-type enzyme); Brevundimonas diminuta [Bigley 2015]
- H254Q/H257F (the mutant shows increased catalytic efficiency compared to the wild type enzyme); Homo sapiens [Tsai 2010]
- H254R (site-directed mutagenesis, the mutation increases the mutants activity with substrate demeton-S, a VX analogue, 4fold and decreases the activity with paraoxon 14fold as well as activity towards diisopropyl phosphorofluoridate, a sarin analogue, 183fold compared to the wild-type enzyme); Brevundimonas diminuta [Grimsley 2005]
- H254R (the mutant enzyme is not completely denatured by urea concentrations up to 8.5 M even after incubation for 24 h, the mutant is more stable than the wild type enzyme and shows increased activity with demeton-S 9times over that of the wild type enzyme); Brevundimonas diminuta [Reeves 2008]
- H254R/H257F (the mutant enzyme shows reduced activity towards paraoxon and increased activity towards demeton-S compared to the wild type enzyme); Brevundimonas diminuta [Reeves 2008]
- H254R/H257L (the variant has higher turnover numbers for the chemical warfare agents O-ethyl S-diisopropyl aminomethyl methylphosphonothioate and O-isobutyl S-N,N-diethylaminoethyl methylphosphonothioate compared to the wild type enzyme, the demeton-S activity is over 14times higher as that of the wild type enzyme); Brevundimonas diminuta [Reeves 2008]
- H257L (the mutant enzyme shows increased activity towards paraoxon and reduced activity toward demeton-S compared to the wild type enzyme); Brevundimonas diminuta [Reeves 2008]
- H257Y (OPH genetic variant 6D4, site directed mutagenesis, the variant shows altered kinetics compared to the wild-type enzyme); Escherichia coli K-12 [Cho 2006]
- H257Y (random saturation mutagenesis, variant 6D4, increased activity and altered kinetics compared to the wild-type enzyme); Escherichia coli [Cho 2006]
- H257Y/L303T (the mutant shows decreased catalytic efficiency compared to the wild type enzyme); Homo sapiens [Tsai 2010]
- H281N (mutant shows 19.4% activity compared to the wild type enzyme); Saccharolobus solfataricus [Park 2008]
- H284N (catalytically inactive); Homo sapiens [Doorn 1999]
- H285D (no enzymic activity); Homo sapiens [Yeung 2004]
- H285D (site-directed mutagenesis, inactive mutant); Homo sapiens [Yeung 2004]
- H285Q (activity with paraoxon is 13% of wild-type activity, activity with 7-diethylphosphoro-3-cyanocoumarin is 4.3% of wild-type activity); Homo sapiens [Khersonsky 2006]
- H285S (activity with paraoxon is 53% of wild-type activity, activity with 7-diethylphosphoro-3-cyanocoumarin is 25% of wild-type activity); Homo sapiens [Khersonsky 2006]
- H285Y (no enzymic activity); Homo sapiens [Yeung 2004]
- H285Y (site-directed mutagenesis, inactive mutant); Homo sapiens [Yeung 2004]
- I106A/F132A/H254Y (stereoselectivity of enzyme toward chiral phosphorous center of substrate is reversed); Brevundimonas diminuta [Li 2001]
- I106A/F132A/H257Y (the mutant shows decreased catalytic efficiency compared to the wild type enzyme); Homo sapiens [Tsai 2010]
- I106A/H257Y/S308A (the mutant shows decreased catalytic efficiency compared to the wild type enzyme); Homo sapiens [Tsai 2010]
- I106C (site-directed mutagenesis); Brevundimonas diminuta [Bigley 2015]
- I106C/F132V/H254Q/H257F (site-directed mutagenesis); Brevundimonas diminuta [Bigley 2015]
- I106C/F132V/H254Q/H257F/S308L (site-directed mutagenesis, the mutant shows a similar catalytic efficiency for the hydrolysis of ethyl-S-(2-diisopropylaminoethyl)methylphosphonothiolate, i.e. VX, as mutant H254Q/H257F, but a 3fold improvement in kcat); Brevundimonas diminuta [Bigley 2015]
- I106C/F132V/H254Q/H257Y/A270V/L272M/I274N/S308L (site-directed mutagenesis, the mutant has a kcat value for ethyl-S-(2-diisopropylaminoethyl)methylphosphonothiolate, i.e. VX, that is enhanced by 150fold relative to wild-type PTE. Three-dimensional structure, overview); Brevundimonas diminuta [Bigley 2015]
- I106C/F132V/H254Q/H257Y/A270V/L272M/I274N/S308L/Y309F (site-directed mutagenesis); Brevundimonas diminuta [Bigley 2015]
- I106G (site-directed mutagenesis); Brevundimonas diminuta [Bigley 2015]
- I106G (the mutant shows decreased catalytic efficiency compared to the wild type enzyme); Homo sapiens [Tsai 2010]
- I106G/F132G/H257Y (the mutant shows decreased catalytic efficiency compared to the wild type enzyme); Homo sapiens [Tsai 2010]
- I106G/F132V/H254Q/H257F/S308L (site-directed mutagenesis); Brevundimonas diminuta [Bigley 2015]
- I106G/F132V/H254Q/H257Y/A270V/L272M/I274N/S308L (site-directed mutagenesis); Brevundimonas diminuta [Bigley 2015]
- I106G/H257Y (the mutant shows decreased catalytic efficiency compared to the wild type enzyme); Homo sapiens [Tsai 2010]
- I274N (OPH genetic variant 5A6, site directed mutagenesis, the variant shows altered kinetics compared to the wild-type enzyme); Escherichia coli K-12 [Cho 2006]
- I274N (random saturation mutagenesis, variant 5A6, increased activity and altered kinetics compared to the wild-type enzyme); Escherichia coli [Cho 2006]
- I274N/H257Y (OPH genetic variant 21E1, site directed mutagenesis, the variant shows altered kinetics compared to the wild-type enzyme); Escherichia coli K-12 [Cho 2006]
- I274N/K185R (site-directed mutagenesis, increased activity and altered kinetics compared to the wild-type enzyme); Escherichia coli [Cho 2006]
- I74A (site-directed mutagenesis, the mutant shows highly reduced activity with diethyl-paraoxon compared to wild-type); Oryctolagus cuniculus [Le 2015]
- I74F (site-directed mutagenesis, the mutant shows increased activity with diethyl-paraoxon compared to wild-type); Oryctolagus cuniculus [Le 2015]
- I74F/H115W (site-directed mutagenesis, the mutant shows increased activity with diethyl-paraoxon compared to wild-type); Oryctolagus cuniculus [Le 2015]
- I74F/H115W/T332S (site-directed mutagenesis, the mutant shows very highly increased activity with diethyl-paraoxon compared to wild-type); Oryctolagus cuniculus [Le 2015]
- I74F/H115W/V346A (site-directed mutagenesis, the mutant shows highly increased activity with diethyl-paraoxon compared to wild-type); Oryctolagus cuniculus [Le 2015]
- I74F/T332S (site-directed mutagenesis, the mutant shows increased activity with diethyl-paraoxon compared to wild-type); Oryctolagus cuniculus [Le 2015]
- I74F/T332S/V346A (site-directed mutagenesis, the mutant shows increased activity with diethyl-paraoxon compared to wild-type); Oryctolagus cuniculus [Le 2015]
- I74F/V346A (site-directed mutagenesis, the mutant shows increased activity with diethyl-paraoxon compared to wild-type); Oryctolagus cuniculus [Le 2015]
- I74L (site-directed mutagenesis, the mutant shows unaltered activity with diethyl-paraoxon compared to wild-type); Oryctolagus cuniculus [Le 2015]
- I74V (site-directed mutagenesis, the mutant shows slightly reduced activity with diethyl-paraoxon compared to wild-type); Oryctolagus cuniculus [Le 2015]
- I74W (site-directed mutagenesis, the mutant shows unaltered activity with diethyl-paraoxon compared to wild-type); Oryctolagus cuniculus [Le 2015]
- I767T (site-directed mutagenesis, active site mutant, the mutant shows altered substrate specificity compared to the wild-type enzyme); Saccharolobus solfataricus [Jacquet 2017]
- K185E (site-directed mutagenesis, increased activity and altered kinetics compared to the wild-type enzyme); Escherichia coli [Cho 2006]
- K185R (site-directed mutagenesis, increased activity and altered kinetics compared to the wild-type enzyme); Escherichia coli [Cho 2006]
- L130P (site-directed mutagenesis, active site mutant, the mutant shows altered substrate specificity compared to the wild-type enzyme); Saccharolobus solfataricus [Jacquet 2017]
- L182S/V310A (random saturation mutagenesis, variant 2F6, increased activity and altered kinetics compared to the wild-type enzyme); Escherichia coli [Cho 2006]
- L228M (site-directed mutagenesis); Saccharolobus solfataricus [Jacquet 2017]
- L271/Y309A (mutant based on expression mutant A80V/I106V/F132D/K185R/D208G/H257W/I274N/S308L/R319S, 2fold increase in reactivity with substrate demeton-S-methyl); Flavobacterium sp. [Jeong 2014]
- L271A (mutant based on expression mutant A80V/I106V/F132D/K185R/D208G/H257W/I274N/S308L/R319S, similar soluble expression); Flavobacterium sp. [Jeong 2014]
- L271A/Y309A (mutant based on expression mutant A80V/I106V/F132D/K185R/D208G/H257W/I274N/S308L/R319S, exhibits a 150fold higher catalytic efficiency for V-type nerve agents such as S-(2-[di(propan-2-yl)amino]ethyl)O-ethyl methylphosphonothioate than the wild-type); Flavobacterium sp. [Jeong 2014]
- L308S (site-directed mutagenesis); Brevundimonas diminuta [Bigley 2015]
- L55M (natural polymorphism, the polymorphism at the 55th position of h-PON1 does not affect the catalytic properties of the enzyme); Homo sapiens [Tripathy 2017]
- L55M (naturally occuring polymorphism, allele frequency in relation to exposure of individuals to organophosphates, overview); Homo sapiens [Sirivarasai 2007]
- L55M (the mutant shows low enzymatic activity); Homo sapiens [Schulpis 2008]
- L55M (the polymorphism accounts for 73% of PON1 activity); Homo sapiens [Garces 2008]
- L69A (site-directed mutagenesis, the mutant shows highly reduced activity with diethyl-paraoxon compared to wild-type); Oryctolagus cuniculus [Le 2015]
- L69F (no enzymic activity); Homo sapiens [Yeung 2004]
- L69F (site-directed mutagenesis, inactive mutant); Homo sapiens [Yeung 2004]
- L69G/S111T/H115W/H134R/R192K/F222S/T332S (mutant designed for expression in Escherichia coli in soluble and active form. Mutants is more than 20fold better in hydrolyzing paraoxon substrate compared to wild-type and more than 100fold better in hydrolsis of diisopropyl fluorophosphate); Homo sapiens [Bajaj 2013]
- L69I (site-directed mutagenesis, the mutant shows slightly increased activity with diethyl-paraoxon compared to wild-type); Oryctolagus cuniculus [Le 2015]
- L69V (the mutant shows a 4-16fold increase in PON1 activity compared to the wild type enzyme); Homo sapiens [Hu 2009]
- L69V/V369A (the mutant shows increased paraoxon binding affinity compared to the wild type enzyme); Homo sapiens [Hu 2009]
- L72I/Y99F/I122L/L228M/F229S/W263L (site-directed mutagenesis, mutant alphasC6, the mutant shows altered substrate specificity compared to the wild-type enzyme); Saccharolobus solfataricus [Jacquet 2017]
- N133S (enzymic activity similar to wild-type); Homo sapiens [Yeung 2004]
- N133S (site-directed mutagenesis, the mutant enzyme shows slightly altered kinetics compared to the wild-type enzyme); Homo sapiens [Yeung 2004]
- N168E (no enzymic activity); Homo sapiens [Yeung 2004]
- N168E (site-directed mutagenesis, inactive mutant); Homo sapiens [Yeung 2004]
- N224A (no enzymic activity); Homo sapiens [Yeung 2004]
- N224A (site-directed mutagenesis, inactive mutant); Homo sapiens [Yeung 2004]
- PON1 (the mutant is less able to detoxify diazoxon); Mus musculus [Cole 2010]
- Q192R (a naturally occuring polymorphism, 192QQ, 192RR or 192QR, that reduces PON1 activity and increases the risk of ischemic stroke, genotyping and phenotyping, allele frequency, the paraoxonase/arylesterase activity ratio is unaltered); Homo sapiens [Can Demirdoegen 2008]
- Q192R (naturally occuring polymorphism, allele frequency in relation to exposure of individuals to organophosphates, overview); Homo sapiens [Sirivarasai 2007]
- Q192R (the homozygote phenotype has significant lower PON1 activity towards paraoxon and diazoxon than the wild type enzyme); Homo sapiens [van den Berg 2008]
- Q192R (the mutant exhibits significantly lower homocysteine-thiolactone/creatinine levels and has 2.6 and 3.3fold greater catalytic efficiency with homocysteine-thiolactone and paraoxon, respectively, than the wild type enzyme); Homo sapiens [Perla-Kajan 2018]
- Q192R (the mutant hydrolyzes paraoxon approximately 9times as efficiently as the wild type enzyme and is significantly more efficient in hydrolyzing chlorpyrifos oxon); Homo sapiens [Richter 2009]
- Q192R (the mutant hydrolyzes paraoxon with a high enzyme activity); Homo sapiens [Schulpis 2008]
- Q192R (the mutant shows lower Vmax and kcat/Km values for soman and sarin than the wild type enzyme); Homo sapiens [Kanamori-Kataoka 2009]
- Q192R (the mutation is associated with sporadic amyotrophic lateral sclerosis); Homo sapiens [Wills 2008]
- Q192R (the mutation is related to vascular disease and variation in the enzyme activity); Homo sapiens [Zargari 2016]
- Q192R (the polymorphism accounts for 69% of PON1 activity, the 192RR genotype carriers have the highest PON1 activity, whereas the the 192QQ genotype carriers have the lowest activity, with the heterozygote 192Q/R having intermediate activity); Homo sapiens [Garces 2008]
- Q192R (there are substrate-dependent differences among PON1 Q192R isoforms, the Q variant has a higher diazoxonase activity, whereas paraoxonase activity predominates in the R variant); Homo sapiens [Kotur-Stevuljevic 2008]
- R153A (prefers the formation of (S)-O-methyl-methylphosphonothionic acid over the (R)-enantiomer); Escherichia coli [Huang 2006]
- R153A (the mutant shows an increase of activity towards methyl 1-methylethyl 4-nitrophenyl phosphate and methyl 4-nitrophenyl ethylphosphonate compared to the wild type enzyme, the mutant shows a decrease of activity towards ethyl 4-nitrophenyl ethylphosphonate, 4-nitrophenyl propyl ethylphosphonate, and 1-methylethyl 4-nitrophenyl ethylphosphonate compared to the wild type enzyme); Escherichia coli [Hsu 2008]
- R153L (the mutant shows an increase of activity towards methyl 1-methylethyl 4-nitrophenyl phosphate and methyl 4-nitrophenyl ethylphosphonate compared to the wild type enzyme, the mutant shows a decrease of activity towards ethyl 4-nitrophenyl ethylphosphonate, 4-nitrophenyl propyl ethylphosphonate, and 1-methylethyl 4-nitrophenyl ethylphosphonate compared to the wild type enzyme); Escherichia coli [Hsu 2008]
- R153L/R370L (prefers the formation of (S)-O-methyl-methylphosphonothionic acid over the (R)-enantiomer); Escherichia coli [Huang 2006]
- R153L/R370L (the mutant shows an increase of activity towards methyl 1-methylethyl 4-nitrophenyl phosphate and methyl 4-nitrophenyl ethylphosphonate compared to the wild type enzyme, the mutant shows a decrease of activity towards ethyl 4-nitrophenyl ethylphosphonate, 4-nitrophenyl propyl ethylphosphonate, and 1-methylethyl 4-nitrophenyl ethylphosphonate compared to the wild type enzyme); Escherichia coli [Hsu 2008]
- R153W (the mutant shows an increase of activity towards methyl 1-methylethyl 4-nitrophenyl phosphate and methyl 4-nitrophenyl ethylphosphonate compared to the wild type enzyme, the mutant shows a decrease of activity towards ethyl 4-nitrophenyl ethylphosphonate, 4-nitrophenyl propyl ethylphosphonate, and 1-methylethyl 4-nitrophenyl ethylphosphonate compared to the wild type enzyme); Escherichia coli [Hsu 2008]
- R153W/R370L (hydrolyses the (S)-enantiomer of O-methoxy-p-nitrophenyl methylphosphonate significantly faster than the (R)-isomer. Prefers the formation of (S)-O-methyl-methylphosphonothionic acid over the (R)-enantiomer); Escherichia coli [Huang 2006]
- R153W/R370L (the mutant shows an increase of activity towards methyl 1-methylethyl 4-nitrophenyl phosphate and methyl 4-nitrophenyl ethylphosphonate compared to the wild type enzyme, the mutant shows a decrease of activity towards ethyl 4-nitrophenyl ethylphosphonate, 4-nitrophenyl propyl ethylphosphonate, and 1-methylethyl 4-nitrophenyl ethylphosphonate compared to the wild type enzyme); Escherichia coli [Hsu 2008]
- R180T (the mutant enzyme exhibits 180fold increased ethyl paraoxon-hydrolyzing activity compared to the wild type enzyme); Homo sapiens [Tripathy 2017]
- R192A (site-directed mutagenesis); Homo sapiens [Aggarwal 2016]
- R192E (natural polymorphism, polymorphism at position 192 plays an important role in determining the substrate specificity and catalytic efficiency of the enzyme); Homo sapiens [Tripathy 2017]
- R192I (site-directed mutagenesis); Homo sapiens [Aggarwal 2016]
- R192K (site-directed mutagenesis); Homo sapiens [Aggarwal 2016]
- R192Q (a naturally occuring polymorphism, 192QQ, 192RR or 192QR, that reduces PON1 activity and increases the risk of ischemic stroke, genotyping and phenotyping, allele frequency, the paraoxonase/arylesterase activity ratio is unaltered); Homo sapiens [Can Demirdoegen 2008]
- R192Q (site-directed mutagenesis); Homo sapiens [Aggarwal 2016]
- R192Q (the polymorphic residue R192Q interacts with the leaving group of paraoxon, suggesting it plays an important role in the proper positioning of this substrate in the active site); Homo sapiens [Hu 2009]
- R192V (site-directed mutagenesis); Homo sapiens [Aggarwal 2016]
- R370L (prefers the formation of (S)-O-methyl-methylphosphonothionic acid over the (R)-enantiomer); Escherichia coli [Huang 2006]

References:
[Doorn 1999] Doorn, J.A.; Sorenson, R.C.; Billecke, S.S.; Hsu, C.; La Du, B.N. Evidence that several conserved histidine residues are required for hydrolytic activity of human paraoxonase/arylesterase (1999), Chem. Biol. Interact., 119-120, 235-241.
[Li 2001] Li, W.S.; Lum, K.T.; Chen-Goodspeed, M.; Sogorb, M.A.; Raushel, F.M. Stereoselective detoxification of chiral sarin and soman analogues by phosphotriesterase (2001), Bioorg. Med. Chem., 9, 2083-2091.
[Grimsley 2005] Grimsley, J.K.; Calamini, B.; Wild, J.R.; Mesecar, A.D. Structural and mutational studies of organophosphorus hydrolase reveal a cryptic and functional allosteric-binding site (2005), Arch. Biochem. Biophys., 442, 169-179.
[Aubert 2004] Aubert, S.D.; Li, Y.; Raushel, F.M. Mechanism for the hydrolysis of organophosphates by the bacterial phosphotriesterase (2004), Biochemistry, 43, 5707-5715.
[Yeung 2004] Yeung, D.T.; Josse, D.; Nicholson, J.D.; Khanal, A.; McAndrew, C.W.; Bahnson, B.J.; Lenz, D.E.; Cerasoli, D.M. Structure/function analyses of human serum paraoxonase (HuPON1) mutants designed from a DFPase-like homology model (2004), Biochim. Biophys. Acta, 1702, 67-77.
[Yeung 2005] Yeung, D.T.; Lenz, D.E.; Cerasoli, D.M. Analysis of active-site amino-acid residues of human serum paraoxonase using competitive substrates (2005), FEBS J., 272, 2225-2230.
[Khersonsky 2006] Khersonsky, O.; Tawfik, D.S. The histidine 115-histidine 134 dyad mediates the lactonase activity of mammalian serum paraoxonases (2006), J. Biol. Chem., 281, 7649-7656.
[Cho 2006] Cho, C.M.H.; Mulchandani, A.; Chen, W. Functional analysis of organophosphorus hydrolase variants with high degradation activity towards organophosphate pesticides (2006), Protein Eng. Des. Sel., 19, 99-105.
[Sirivarasai 2007] Sirivarasai, J.; Kaojarern, S.; Yoovathaworn, K.; Sura, T. Paraoxonase (PON1) polymorphism and activity as the determinants of sensitivity to organophosphates in human subjects (2007), Chem. Biol. Interact., 168, 184-192.
[Can Demirdoegen 2008] Can Demirdoegen, B.; Tuerkanoglu, A.; Bek, S.; Sanisoglu, Y.; Demirkaya, S.; Vural, O.; Arinc, E.; Adali, O. Paraoxonase/arylesterase ratio, PON1 192Q/R polymorphism and PON1 status are associated with increased risk of ischemic stroke (2008), Clin. Biochem., 41, 1-9.
[Huang 2006] Huang, L.F.; Su, B.; Jao, S.C.; Liu, K.T.; Li, W.S. Aminopeptidase P mediated detoxification of organophosphonate analogues of sarin: mechanistic and stereochemical study at the phosphorus atom of the substrate (2006), Chembiochem, 7, 506-514.
[Kanamori-Kataoka 2009] Kanamori-Kataoka, M.; Seto, Y. Paraoxonase activity against nerve gases measured by capillary electrophoresis and characterization of human serum paraoxonase (PON1) polymorphism in the coding region (Q192R) (2009), Anal. Biochem., 385, 94-100.
[Kotur-Stevuljevic 2008] Kotur-Stevuljevic, J.; Spasic, S.; Jelic-Ivanovic, Z.; Spasojevic-Kalimanovska, V.; Stefanovic, A.; Vujovic, A.; Memon, L.; Kalimanovska-Ostric, D. PON1 status is influenced by oxidative stress and inflammation in coronary heart disease patients (2008), Clin. Biochem., 41, 1067-1073.
[Schulpis 2008] Schulpis, K.H.; Barzeliotou, A.; Papadakis, M.; Rodolakis, A.; Antsaklis, A.; Papassotiriou, I.; Vlachos, G.D. Maternal chronic hepatitis B virus is implicated with low neonatal paraoxonase/arylesterase activities (2008), Clin. Biochem., 41, 282-287.
[Garces 2008] Garces, C.; Lopez-Simon, L.; Rubio, R.; Benavente, M.; Cano, B.; Ortega, H.; de Oya, M. High-density lipoprotein cholesterol and paraoxonase 1 (PON1) genetics and serum PON1 activity in prepubertal children in Spain (2008), Clin. Chem. Lab. Med., 46, 809-813.
[van den Berg 2008] van den Berg, S.W.; Jansen, E.H.; Kruijshoop, M.; Beekhof, P.K.; Blaak, E.; van der Kallen, C.J.; van Greevenbroek, M.M.; Feskens, E.J. Paraoxonase 1 phenotype distribution and activity differs in subjects with newly diagnosed Type 2 diabetes (the CODAM Study) (2008), Diabet. Med., 25, 186-193.
[Park 2008] Park, Y.J.; Yoon, S.J.; Lee, H.B. A novel thermostable arylesterase from the archaeon Sulfolobus solfataricus P1: purification, characterization, and expression (2008), J. Bacteriol., 190, 8086-8095.
[Wills 2008] Wills, A.M.; Landers, J.E.; Zhang, H.; Richter, R.J.; Caraganis, A.J.; Cudkowicz, M.E.; Furlong, C.E.; Brown, R.H. Paraoxonase 1 (PON1) organophosphate hydrolysis is not reduced in ALS (2008), Neurology, 70, 929-934.
[Reeves 2008] Reeves, T.E.; Wales, M.E.; Grimsley, J.K.; Li, P.; Cerasoli, D.M.; Wild, J.R. Balancing the stability and the catalytic specificities of OP hydrolases with enhanced V-agent activities (2008), Protein Eng. Des. Sel., 21, 405-412.
[Hu 2009] Hu, X.; Jiang, X.; Lenz, D.E.; Cerasoli, D.M.; Wallqvist, A. In silico analyses of substrate interactions with human serum paraoxonase 1 (2009), Proteins, 75, 486-498.
[Richter 2009] Richter, R.J.; Jarvik, G.P.; Furlong, C.E. Paraoxonase 1 (PON1) status and substrate hydrolysis (2009), Toxicol. Appl. Pharmacol., 235, 1-9.
[Hsu 2008] Hsu, Y.T.; Su, C.Y.; Du, H.C.; Jao, S.C.; Li, W.S. Evaluation of organophosphorus chemicals-degrading enzymes: a comparison of Escherichia coli and human cytosolic aminopeptidase P (2008), Chem. Biodivers., 5, 1401-1411.
[Ashani 2010] Ashani, Y.; Gupta, R.D.; Goldsmith, M.; Silman, I.; Sussman, J.L.; Tawfik, D.S.; Leader, H. Stereo-specific synthesis of analogs of nerve agents and their utilization for selection and characterization of paraoxonase (PON1) catalytic scavengers (2010), Chem. Biol. Interact., 187, 362-369.
[Carletti 2009] Carletti, E.; Jacquamet, L.; Loiodice, M.; Rochu, D.; Masson, P.; Nachon, F. Update on biochemical properties of recombinant Pseudomonas diminuta phosphotriesterase (2009), J. Enzyme Inhib. Med. Chem., 24, 1045-1055.
[Cole 2010] Cole, T.B.; Jansen, K.; Park, S.; Li, W.F.; Furlong, C.E.; Costa, L.G. The toxicity of mixtures of specific organophosphate compounds is modulated by paraoxonase 1 status (2010), Adv. Exp. Med. Biol., 660, 47-60.
[Tsai 2010] Tsai, P.C.; Bigley, A.; Li, Y.; Ghanem, E.; Cadieux, C.L.; Kasten, S.A.; Reeves, T.E.; Cerasoli, D.M.; Raushel, F.M. Stereoselective hydrolysis of organophosphate nerve agents by the bacterial phosphotriesterase (2010), Biochemistry, 49, 7978-7987.
[Schofield 2010] Schofield, D.A.; Dinovo, A.A. Generation of a mutagenized organophosphorus hydrolase for the biodegradation of the organophosphate pesticides malathion and demeton-S (2010), J. Appl. Microbiol., 109, 548-557.
[Jeong 2014] Jeong, Y.S.; Choi, J.M.; Kyeong, H.H.; Choi, J.Y.; Kim, E.J.; Kim, H.S. Rational design of organophosphorus hydrolase with high catalytic efficiency for detoxifying a V-type nerve agent (2014), Biochem. Biophys. Res. Commun., 449, 263-267.
[Bajaj 2014] Bajaj, P.; Aggarwal, G.; Tripathy, R.K.; Pande, A.H. Interplay between amino acid residues at positions 192 and 115 in modulating hydrolytic activities of human paraoxonase 1 (2014), Biochimie, 105, 202-210.
[Bajaj 2013] Bajaj, P.; Tripathy, R.K.; Aggarwal, G.; Pande, A.H. Characterization of human paraoxonase 1 variants suggest that His residues at 115 and 134 positions are not always needed for the lactonase/arylesterase activities of the enzyme (2013), Protein Sci., 22, 1799-1807.
[Tripathy 2017] Tripathy, R.K.; Aggarwal, G.; Bajaj, P.; Kathuria, D.; Bharatam, P.V.; Pande, A.H. Towards understanding the catalytic mechanism of human paraoxonase 1 experimental and in silico mutagenesis studies (2017), Appl. Biochem. Biotechnol., 182, 1642-1662 .
[Bigley 2015] Bigley, A.N.; Mabanglo, M.F.; Harvey, S.P.; Raushel, F.M. Variants of phosphotriesterase for the enhanced detoxification of the chemical warfare agent VR (2015), Biochemistry, 54, 5502-5512 .
[Mabbitt 2016] Mabbitt, P.D.; Correy, G.J.; Meirelles, T.; Fraser, N.J.; Coote, M.L.; Jackson, C.J. Conformational disorganization within the active site of a recently evolved organophosphate hydrolase limits its catalytic efficiency (2016), Biochemistry, 55, 1408-1417 .
[Le 2015] Le, Q.A.; Chang, R.; Kim, Y.H. Rational design of paraoxonase 1 (PON1) for the efficient hydrolysis of organophosphates (2015), Chem. Commun. (Camb.), 51, 14536-14539 .
[Zargari 2016] Zargari, M.; Sharafeddin, F.; Mahrooz, A.; Alizadeh, A.; Masoumi, P. The common variant Q192R at the paraoxonase 1 (PON1) gene and its activity are responsible for a portion of the altered antioxidant status in type 2 diabetes (2016), Exp. Biol. Med., 241, 1489-1496 .
[Perla-Kajan 2018] Perla-Kajan, J.; Borowczyk, K.; Glowacki, R.; Nygard, O.; Jakubowski, H. Paraoxonase 1 Q192R genotype and activity affect homocysteine thiolactone levels in humans (2018), FASEB J., 32, 6019 .
[Farnoosh 2016] Farnoosh, G.; Khajeh, K.; Latifi, A.M.; Aghamollaei, H. Engineering and introduction of de novo disulphide bridges in organophosphorus hydrolase enzyme for thermostability improvement (2016), J. Biosci., 41, 577-588 .
[Aggarwal 2016] Aggarwal, G.; Prajapati, R.; Tripathy, R.K.; Bajaj, P.; Iyengar, A.R.; Sangamwar, A.T.; Pande, A.H. Toward understanding the catalytic mechanism of human paraoxonase 1 site-specific mutagenesis at position 192 (2016), PLoS ONE, 11, e0147999 .
[Bajaj 2015] Bajaj, P.; Tripathy, R.K.; Aggarwal, G.; Pande, A.H. Expression and purification of biologically active recombinant human paraoxonase 1 from inclusion bodies of Escherichia coli (2015), Protein Expr. Purif., 115, 95-101 .
[Jacquet 2017] Jacquet, P.; Hiblot, J.; Daude, D.; Bergonzi, C.; Gotthard, G.; Armstrong, N.; Chabriere, E.; Elias, M. Rational engineering of a native hyperthermostable lactonase into a broad spectrum phosphotriesterase (2017), Sci. Rep., 7, 16745 .